Possible Homo sapiens genes, matched automatically to the figure's text: BCR, CD79A, CD19, CD79B, BTK, PLCG2, SYK, PTEN, BLNK, GRB2, CA1, RAF1, INSR, STIM1, FOXO1, MYC

Caption: In the assembled B cell receptor (BCR), CD79A–CD79B is weakly bound by Src family kinases (SFKs). Antigen binding promotes tyrosine phosphorylation of CD79A and CD79B on their immunoreceptor tyrosine-based activation motifs (ITAMs),. Phosphorylated ITAMs recruit spleen tyrosine kinase (SYK) and upregulate its kinase activity,. CD19 functions as a BCR co-receptor, leading to tyrosine phosphorylation within YXXM motifs in the cytoplasmic tail of CD19 that recruit the p85 regulatory subunit of phosphoinositide 3-kinase (PI3K),, (left). PI3K activation mediated through this pathway or by the adaptor protein B cell adaptor for PI3K (BCAP) mediates phosphorylation of phosphatidylinositol-4,5-bisphosphate (PtdInsP2), generating phosphatidylinositol-3,4,5-trisphosphate (PtdInsP3), which recruits AKT, 3-phosphoinositide-dependent protein kinase 1 (PDK1), Bruton’s tyrosine kinase (BTK) and other enzymes that are essential for signal propagation. In a distinct pathway (right), B cell linker protein (BLNK) functions as a scaffold and substrate for SYK- and SFK-mediated phosphorylation, promoting the recruitment of phospholipase Cγ2 (PLCγ2), BTK, VAV guanine nucleotide exchange factor proteins and growth factor receptor-bound protein 2 (GRB2). Activated PLCγ2 hydrolyses PtdInsP2 to diacylglycerol (DAG) and inositol-1,4,5-trisphosphate (InsP3), which promotes Ca2+ mobilization through the InsP3 receptor (InsP3R) and opening of the plasma membrane Ca2+ channel ORAI. DAG recruits protein kinase C (PKC) isoforms and RAS guanyl-releasing proteins (RASGRPs). During positive selection of immature B cells, AKT activity suppresses forkhead box protein O1 (FOXO1) nuclear localization, which turns off recombination-activating gene (RAG) expression, and increases production of the transcription factor MYC, which (together with AKT) promotes cell survival. Another BCR-triggered pathway involves the guanine nucleotide exchange factor son of sevenless 1 (SOS1), the small GTPase RAS, the serine kinase RAF1, MAPK/ERK kinase (MEK) and extracellular signal-regulated kinases (ERKs). Ca2+ mobilization through InsP3R and ORAI promotes the activation of calcineurin and the nuclear localization of nuclear factor of activated T cells (NFAT). PKC activation promotes activation of nuclear factor−κB (NF−κB). PI3K and its downstream activities seem to be promoted in immature B cells by the unligated BCR, whereas BCR ligation activates the BLNK pathway transiently. This leads to BCR internalization and reduced signalling through both pathways, and drives RAG expression, developmental arrest and cell starvation. AP-1, activator protein 1; ER, endoplasmic reticulum; PTEN, phosphatase and tensin homologue; STIM1, stromal interaction molecule 1. Adapted with permission from REF. , F1000Research.
Paper: Mechanisms of central tolerance for B cells. David Nemazee. Nat Rev Immunol. ;17(5):281-294. PMC5623591, Figure 3
Pathway figure: Central tolerance for B cells
